Class: catalytic receptor

Ligands:
GDC-2394 (allosteric modulator, inhibition; pIC50 7.3; human; PMID 36279149)
BAL-0028 (inhibitor, binding; pKd 7.0; human; PMID 40892070)
BAL-0028 (inhibitor, inhibition; pIC50 7.2; human; PMID 40892070)
BAL-0598 (inhibitor, binding; pKd 6.7; human; PMID 40892070)
BAL-0598 (inhibitor, inhibition; pIC50 7.2; human; PMID 40892070)
BAL-1516 (inhibitor, binding; pKd 6.7; mouse)
BAL-1516 (inhibitor, binding; pKd 7.8; human)
CP-424,174 (inhibitor, inhibition; pIC50 6.6; human; PMID 26422006)
CY-09 (inhibitor, inhibition; pKd 6.3; human; PMID 29021150)
MCC950 (inhibitor, inhibition; pIC50 8.0; human; PMID 25686105)
NDT-19795 (inhibitor, inhibition; pIC50 7.2; human; PMID 37874905)
[this target] inhibitor 3 [PMID: 33255820] (inhibitor, inhibition; pIC50 8.9; human)
NP3-742 (inhibitor, inhibition; pIC50 8.2; human; PMID 41091523)
NT-0796 (inhibitor, inhibition; pIC50 9.5; human; PMID 37874905)
berzanoflast (inhibitor, inhibition; pIC50 7.1; human; PMID 40631926)
compound 15z [PMID: 38029358] (inhibitor, inhibition; pIC50 6.9; human; PMID 38029358)
compound 15z [PMID: 38029358] (inhibitor, inhibition; pKd 7.0; human; PMID 38029358)
compound 17 [WO2024240153] (inhibitor, inhibition; pIC50 8.0-9.0; human)
dapansutrile (inhibitor, inhibition; human; PMID 29378952)
emlenoflast (inhibitor, inhibition; pIC50 6.8; human)
impanoflast (inhibitor, inhibition; pIC50 8.0; human; PMID 38336379)
nibrozetone (inhibitor, inhibition; human; PMID 36920652)
oridonin (inhibitor, inhibition; pKd 7.3; human; PMID 29959312)
oridonin derivative 32 [PMID: 38751194] (inhibitor, inhibition; pIC50 7.1; human; PMID 38751194)
selnoflast (inhibitor, inhibition; pIC50 6.0; human)

Target: NLRP3
Family: NOD-like receptor family
Genes: human NLRP3; mouse Nlrp3; rat Nlrp3